# S100A2
Organism: Homo sapiens

Complexes listed under this subunit:
S100A2 x2 [PDB; PDB:2rgi, PDB:4duq]